MNXR112407: 3beta-hydroxy-9beta-pimara-7,15-diene-19,6beta-olide:NAD+ oxidoreductase

Reaction: NADH + H(+) + momilactone A = 3beta-hydroxy-9beta-pimara-7,15-dien-19,6beta-olide + NAD(+)
Mass and charge balanced.
Compounds:
- NADH (MNXM10; chebi:57945), C21H27N7O14P2, charge -2, SMILES NC(=O)C1=CN([C@@H]2O[C@H](COP(=O)([O-])OP(=O)([O-])OC[C@H]3O[C@@H](N4C=NC5=C4N=CN=C5N)[C@H](O)[C@@H]3O)[C@@H](O)[C@H]2O)C=CC1
- H(+) (MNXM1; mnx:PROTON), H, charge 1, SMILES [H+]
- momilactone A (MNXM733051; chebi:49191), C20H26O3, charge 0, SMILES C=C[C@]1(C)CC[C@@H]2C(=C[C@H]3OC(=O)[C@@]4(C)C(=O)CC[C@@]2(C)[C@@H]34)C1
- 3beta-hydroxy-9beta-pimara-7,15-dien-19,6beta-olide (MNXM1368802; chebi:49195), C20H28O3, charge 0, SMILES C=C[C@]1(C)CC[C@@H]2C(=C[C@H]3OC(=O)[C@]4(C)[C@H]3[C@]2(C)CC[C@@H]4O)C1
- NAD(+) (MNXM8; chebi:57540), C21H26N7O14P2, charge -1, SMILES NC(=O)C1=CC=C[N+]([C@@H]2O[C@H](COP(=O)([O-])OP(=O)([O-])OC[C@H]3O[C@@H](N4C=NC5=C4N=CN=C5N)[C@H](O)[C@@H]3O)[C@@H](O)[C@H]2O)=C1
EC numbers: 1.1.1.295 (momilactone-A synthase)

The same reaction in each source database:
- KEGG R08916 (3beta-hydroxy-9beta-pimara-7,15-diene-19,6beta-olide:NAD+ oxidoreductase): 3beta-Hydroxy-9beta-pimara-7,15-diene-19,6beta-olide + NAD+ <=> Momilactone A + NADH + H+
- Rhea 25363: 3beta-hydroxy-9beta-pimara-7,15-dien-19,6beta-olide + NAD(+) = momilactone A + NADH + H(+)
- ModelSEED rxn14153 (3beta-hydroxy-9beta-pimara-7,15-diene-19,6beta-olide:NAD+ oxidoreductase; 3beta-hydroxy-9beta-pimara-7,15-diene-19,6beta-olide:NAD(P)+ oxidoreductase; 3beta-hydroxy-9beta-pimara-7,15-diene-19,6beta-olide:NAD+oxidoreductase; OsMAS; R08916; momilactone A synthase; momilactone-A synthase): NAD + 3beta-Hydroxy-9beta-pimara-7,15-diene-19,6beta-olide = NADH + H+ + Momilactone A
